Target: KCNQ5
Organism: Homo sapiens
Identifier: Q9NR82
Protein name: Potassium voltage-gated channel subfamily KQT member 5

Regulation collected from pathway and interaction resources:
CALM1 (Calmodulin-1) acts on KCNQ5 [CellTalkDB, Fantom5, HINT, HPRD, iTALK; PMID 29429937, 12032157]
CALM3 (Calmodulin-3) acts on KCNQ5 [CellTalkDB, Fantom5, HPRD, iTALK; PMID 29429937, 12032157]
CALM2 (Calmodulin-2) acts on KCNQ5 [CellTalkDB, Fantom5, HPRD, iTALK; PMID 12032157]
PRKACA (cAMP-dependent protein kinase catalytic subunit alpha) activates KCNQ5 [PhosphoSite, SIGNOR, iPTMnet; PMID 30061510]
SRC (Proto-oncogene tyrosine-protein kinase Src) acts on KCNQ5 [HPRD, PhosphoPoint; PMID 15304482]
AR (Androgen receptor) regulates transcription of KCNQ5 [HTRIdb; PMID 20610535]
E2F4 (Transcription factor E2F4) regulates transcription of KCNQ5 [HTRIdb; PMID 17531812]
FOXP3 (Forkhead box protein P3) regulates transcription of KCNQ5 [HTRIdb; PMID 20554955]
hsa-miR-190a-5p targets the mRNA of KCNQ5 [miRTarBase; PMID 24446351]
Small molecules without a cited paper, each acts on KCNQ5: 60838 [CancerDrugsDB]
Phosphorylation at Ser88 by PRKACA [PhosphoSite, SIGNOR; PMID 30061510]
Binding partners, no direction known: KCNQ5 [HINT, HPRD; PMID 29429937, 12890507]

Intercellular roles and location: intracellular, ion channel, peripheral, plasma membrane, transmembrane, transporter